geraniol 8-hydroxylase
Rhea reaction RHEA:32495

Enzyme classification: EC 1.14.14.83, geraniol 8-hydroxylase
Equation: (2E)-geraniol + reduced [NADPH--hemoprotein reductase] + O2 = (6E)-8-hydroxygeraniol + oxidized [NADPH--hemoprotein reductase] + H2O + H(+)
Left side:
- (2E)-geraniol [geraniol]: CHEBI:17447; formula C10H18O, charge 0; SMILES CC(C)=CCC/C(C)=C/CO
- reduced [NADPH--hemoprotein reductase]: GENERIC:11964; reactive part FMNH2 (CHEBI:57618)
- O2 [dioxygen]: CHEBI:15379; formula O2, charge 0; SMILES O=O
Right side:
- (6E)-8-hydroxygeraniol: CHEBI:64235; formula C10H18O2, charge 0; SMILES C/C(=C\CC/C(C)=C/CO)CO
- oxidized [NADPH--hemoprotein reductase]: GENERIC:11965; reactive part FMN (CHEBI:58210)
- H2O [water]: CHEBI:15377; formula H2O, charge 0; SMILES O
- H(+) [hydron]: CHEBI:15378; formula H, charge 1; SMILES [H+]
Reaction SMILES (left to right): CC(C)=CCC/C(C)=C/CO.CC1=C(C)C=C2C(=C1)NC1=C(NC(=O)NC1=O)N2C[C@H](O)[C@H](O)[C@H](O)COP(=O)([O-])[O-].O=O>>C/C(=C\CC/C(C)=C/CO)CO.CC1=C(C)C=C2C(=C1)/N=C1/C(=O)[N-]C(=O)N=C1N2C[C@H](O)[C@H](O)[C@H](O)COP(=O)([O-])[O-].[H]O[H].[H+]
Status: approved, chemically balanced.
Gene Ontology function: GO:0102811 geraniol 10-hydroxylase activity
Cross-references: MetaCyc RXN-8197; KEGG R08785

Enzymes curated in Swiss-Prot (2 proteins, 2 organisms):
- Catharanthus roseus (Madagascar periwinkle) (Vinca rosea): CYP76B6, Geraniol 8-hydroxylase (Q8VWZ7; experimental; PMID:11718718, PMID:21504162)
- Swertia mussotii (Felwort): CYP76B10, Geraniol 8-hydroxylase (D1MI46; experimental; PMID:20699579)

Literature: PMID:11718718, PMID:20699579, PMID:21504162
